Reaction: dimethylallyl phosphate (MNXM101100) + FMNH2 (MNXM1107623) + 2 H(+) (MNXM1) = Prenylated FMNH2 (MNXM1100510) + phosphate (MNXM9)
Mass and charge balanced.
Compounds:
- dimethylallyl phosphate (MNXM101100; chebi:88052), C5H9O4P, charge -2, SMILES CC(C)=CCOP(=O)([O-])[O-]
- FMNH2 (MNXM1107623; chebi:57618), C17H21N4O9P, charge -2, SMILES CC1=C(C)C=C2C(=C1)NC1=C(NC(=O)NC1=O)N2C[C@H](O)[C@H](O)[C@H](O)COP(=O)([O-])[O-]
- H(+) (MNXM1; mnx:PROTON), H, charge 1, SMILES [H+]
- Prenylated FMNH2 (MNXM1100510; keggC:C21215), C22H31N4O9P, charge 0, SMILES CC1=CC2=C3C(=C1C)C(C)(C)CCN3C1=C(NC(=O)NC1=O)N2C[C@H](O)[C@H](O)[C@H](O)COP(=O)(O)O
- phosphate (MNXM9; chebi:43474), HO4P, charge -2, SMILES [H]OP(=O)([O-])[O-]

The same reaction in each source database:
- KEGG: Dimethylallyl phosphate + Reduced FMN <=> Prenylated FMNH2 + Orthophosphate
- MetaCyc: FMNH2 + prenyl phosphate => prenylated FMNH2 + phosphate
- ModelSEED: FMNH2 + DMAP = Phosphate + 3,3,4,5-tetramethyl-7-[(2S,3S,4R)-2,3,4-trihydroxy-5-(phosphonatooxy)pentyl]-2,3-dihydro-1H,7H-naphtho[1,8-fg]pteridine-9,11(8H,10H)-dione

Names: dimethylallyl-phosphate:FMNH2 prenyltransferase; flavin prenyltransferase
EC numbers: 2.5.1.129 (flavin prenyltransferase)
Source identifiers: KEGG R11225, MetaCyc RXN-16937, ModelSEED rxn46694
MetaNetX MNXR114523
